MNXR164505: reaction in the MetaNetX namespace

Reaction: a 3'-half-tRNA molecule with a 5'-OH end (MNXM729271) + an [RNA]-3'-cytidine-2',3'-cyclophosphate (MNXM744026) = an [RNA] containing cytidine (MNXM744033)
Not balanced or not checked.
Compounds:
- a 3'-half-tRNA molecule with a 5'-OH end (MNXM729271; metacycM:Pre-tRNA-3-prime-half-molecules), C5H8O7P*2, charge -1, SMILES [*]OP(=O)([O-])O[C@H]1[C@@H](O)[C@H]([*])O[C@@H]1CO
- an [RNA]-3'-cytidine-2',3'-cyclophosphate (MNXM744026; metacycM:RNA-3-Cytidine-23-Cyclophosphate), C9H10N3O10P2*, charge -2, SMILES [*]OP(=O)([O-])OC[C@H]1O[C@@H](N2C=CC(N)=NC2=O)[C@@H]2OP(=O)([O-])O[C@@H]21
- an [RNA] containing cytidine (MNXM744033; metacycM:RNA-Containing-Cytidine), C14H18N3O17P3*3, charge -3, SMILES [*]OP(=O)([O-])OC[C@H]1O[C@@H](N2C=CC(N)=NC2=O)[C@H](O)[C@@H]1OP(=O)([O-])OC[C@H]1O[C@@H]([*])[C@H](O)[C@@H]1OP(=O)([O-])O[*]

The same reaction in each source database:
- MetaCyc RXN-19934: an [RNA] containing cytidine => an [RNA]-3'-cytidine-2',3'-cyclophosphate + a 5'-hydroxy-ribonucleotide-3'-[RNA]
